CHEY-MONOMER (cpd28717) in ModelSEED biochemistry

Formed in:
- H2O + PHOSPHO-CHEY <=> Phosphate + CHEY-MONOMER (rxn27763)
- MONOMER0-4170 <=> CHEY-MONOMER (rxn28745)
Consumed in:
- CHEY-MONOMER + MONOMER0-4206 <=> PHOSPHO-CHEY + PROTEIN-CHEA (rxn28777)